Organism: Alkalilimnicola ehrlichii (strain ATCC BAA-1101 / DSM 17681 / MLHE-1)

Member: Elongation factor P, gene efp (Mlg_0684), UniProt Q0AAU9
  Location: Cytoplasm
  Function: Involved in peptide bond synthesis. Alleviates ribosome stalling that occurs when 3 or more consecutive Pro residues or the sequence PPG is present in a protein, possibly by augmenting the peptidyl transferase activity of the ribosome. Modification of Lys-34 is required for alleviation.
  Evidence for the pathway: by sequence model

Pathway: polypeptide chain elongation (protein biosynthesis) in Alkalilimnicola ehrlichii (strain ATCC BAA-1101 / DSM 17681 / MLHE-1).
